Organism: Neisseria meningitidis serogroup A / serotype 4A (strain DSM 15465 / Z2491)

Sub-pathway: ADP-L-glycero-beta-D-manno-heptose from D-glycero-beta-D-manno-heptose 7-phosphate
Step 2 of 4: D-glycero-beta-D-manno-heptose-1,7-bisphosphate 7-phosphatase, gene gmhB (NMA0405), UniProt Q9JWE9, EC 3.1.3.82
  D-glycero-beta-D-manno-heptose 1,7-bisphosphate + H2O = D-glycero-beta-D-manno-heptose 1-phosphate + phosphate [RHEA:28518]
  Cofactors: Mg(2+), Zn(2+)
  Location: Cytoplasm
  Function: Converts the D-glycero-beta-D-manno-heptose 1,7-bisphosphate intermediate into D-glycero-beta-D-manno-heptose 1-phosphate by removing the phosphate group at the C-7 position.
Step 4 of 4: ADP-L-glycero-D-manno-heptose-6-epimerase, gene hldD (NMA1037), UniProt Q9JQX8, EC 5.1.3.20
  ADP-D-glycero-beta-D-manno-heptose = ADP-L-glycero-beta-D-manno-heptose [RHEA:17577]
  Cofactors: NADP(+)
  Evidence for the pathway: by sequence model

Pathway: ADP-L-glycero-beta-D-manno-heptose biosynthesis (nucleotide-sugar biosynthesis) in Neisseria meningitidis serogroup A / serotype 4A (strain DSM 15465 / Z2491).
